New Insights Into the Role of Mitochondria Quality Control in Ischemic Heart Disease
New Insights Into the Role of Mitochondria Quality Control in Ischemic Heart Disease. Yanguo Xin, et al. Front Cardiovasc Med. 2021;8:774619. PMC8661033, F2

Mechanisms of mitochondria dynamics and mitophagy. Mitochondria are highly dynamic organelles undergoing coordinated cycles of fission and fusion. A series of GTPase-related proteins are involved in the dynamic process. Drp1 is the main regulator of mitochondrial fission, and Mfn1/2, combined with OPA1 regulate the fusion process. After mitochondrial fission, the mitochondrial fragments could be cleared out via PINK/Parkin-mediated mitophagy pathway.

Automatic matches of the figure's words to Homo sapiens gene names (unchecked): CRMP1, UTRN, DENR, DNM1L, DAPK2, CD59, CTSE
